MNXR118386: reaction in the MetaNetX namespace

Reaction: 4alpha,14alpha-dimethyl-porifersta-8,25(27)-dienol (MNXM114459) = porifersta-8,25(27)-dienol (MNXM114548)
Not balanced or not checked.
Compounds:
- 4alpha,14alpha-dimethyl-porifersta-8,25(27)-dienol (MNXM114459; metacycM:CPD-14905), C31H52O, charge 0, SMILES C=C(C)[C@@H](CC)CC[C@@H](C)[C@H]1CC[C@@]2(C)C3=C(CC[C@]12C)[C@@]1(C)CC[C@H](O)[C@@H](C)[C@@H]1CC3
- porifersta-8,25(27)-dienol (MNXM114548; metacycM:CPD-14903), C29H48O, charge 0, SMILES C=C(C)[C@@H](CC)CC[C@@H](C)[C@H]1CC[C@H]2C3=C(CC[C@]12C)[C@@]1(C)CC[C@H](O)C[C@@H]1CC3

The same reaction in each source database:
- MetaCyc RXN-13895: 4alpha,14alpha-dimethyl-porifersta-8,25(27)-dienol => porifersta-8,25(27)-dienol
- ModelSEED rxn41853: 4alpha,14alpha-dimethyl-porifersta-8,25(27)-dienol = porifersta-8,25(27)-dienol
